PathWhiz transport with no transporter recorded (Mus musculus)

Tetrahydrofolic acid: Cytoplasm => Mitochondrion
Biotin: Extracellular Space => Cytoplasm
Biocytin: Cytoplasm => Extracellular Space
Hydrogen Ion: Mitochondrial Inner Membrane => Mitochondrial Matrix
L-Palmitoylcarnitine: Cytoplasm => Mitochondrial Matrix
α-Linolenic acid: Extracellular Space => Cytoplasm
Linoleic acid: Extracellular Space => Cytoplasm
Ammonia: Cytosol => Mitochondrial Matrix
Ornithine: Cytoplasm => Mitochondrial Matrix; 0 Citrulline: Cytoplasm <= Mitochondrial Matrix
Tetracosanoyl-CoA  : Cytosol => Peroxisome
Hexacosanoyl-CoA : Cytosol => Peroxisome
β-Alanine: Extracellular Space => Cytoplasm
Betaine: Extracellular Space => Mitochondrion
Choline: Extracellular Space => Mitochondrion
Butyric acid: Cytoplasm => Mitochondrial Matrix
4-Trimethylammoniobutanoic acid: Cytoplasm => Liver, Cytoplasm
Epinephrine: Kidney => Brain, Cytoplasm
Hydrogen peroxide: Extracellular Space => Blood Vessel
Acetaldehyde: Liver, Endoplasmic Reticulum Lumen => Liver, Cytoplasm
Ethanol: Liver, Cytoplasm => Liver, Endoplasmic Reticulum Lumen
Phosphate: Endoplasmic Reticulum => Cytosol
Glucose 6-phosphate: Endoplasmic Reticulum <= Cytosol
Phosphoenolpyruvic acid: Mitochondrial Matrix => Cytosol
Acetone: Mitochondrion => Cytoplasm
Acetone: Cytoplasm => Extracellular Space
D-Glucose: Blood Vessel => Liver
Malic acid: Cytosol => Mitochondrial Intermembrane Space
Oxalacetic acid: Mitochondrial Intermembrane Space => Cytosol
3-Methylhistidine: Muscle, Myocyte, Cytoplasm => Blood Vessel
3-Methylhistidine: Blood Vessel => Kidney
Caproic acid: Cytosol => Mitochondrial Matrix
Adenosine triphosphate: Mitochondrial Outer Membrane => Cytosol
Adenosine diphosphate: Cytosol => Mitochondrial Outer Membrane
Glycerol 3-phosphate: Mitochondrial Intermembrane Space => Cytosol
Dihydroxyacetone phosphate: Mitochondrial Intermembrane Space => Cytosol
Phenylacetylglutamine: Cytosol => Kidney
DHAP(18:0e): Peroxisome => Endoplasmic Reticulum
Coproporphyrinogen III: Cytosol => Mitochondrion
Protoporphyrin IX: Mitochondrial Inner Membrane => Mitochondrial Matrix
Heme: Mitochondrial Matrix => Cytosol
α-D-Glucose: Extracellular Space => Cytosol
Glycogen: Extracellular Space => Cytosol
D-Maltose: Extracellular Space => Cytosol
Progesterone: Endoplasmic Reticulum => Cytoplasm
[thyroglobulin]-thyroxine: Extracellular Space => Cytosol
Liothyronine: Cytosol => Extracellular Space
Thyroglobulin with L-Tyrosine: Nucleus => Cytoplasm
β-D-Glucose: Blood Vessel => Liver
L-Tryptophan: Extracellular Space => Cytosol
Pyridoxal: Extracellular Space => Cytosol
Pyridoxamine: Extracellular Space => Cytosol
[Prothrombin]-Methylmalonic acid: Cytosol => Extracellular Space
Cholesterol: Extracellular Space => Liver
CE(22:2(13Z,16Z)): Extracellular Space => Liver
Acetic acid: Liver, Cytoplasm => Cytoplasm
D-Fructose: Extracellular Space => Cytosol
L-Threonine: Extracellular Space => Cytosol
2-Ketobutyric acid: Cytosol => Mitochondrion
[thyroglobulin]-3,5,3'-triiodo-L-thyronine: Extracellular Space => Cytosol
Thyroxine: Cytosol => Extracellular Space
LysoPA(16:0/0:0): Mitochondrial Outer Membrane => Endoplasmic Reticulum Membrane
LysoPA(14:0/0:0): Mitochondrial Outer Membrane => Endoplasmic Reticulum Membrane
1,2-Diacyl-sn-glycerol 3-phosphate: Mitochondrial Outer Membrane => Mitochondrial Inner Membrane
1,2-Diacyl-sn-glycerol 3-phosphate: Mitochondrial Outer Membrane => Mitochondrial Inner Membrane (Diffusion)
LysoPA(14:1(9Z)/0:0): Mitochondrial Outer Membrane => Endoplasmic Reticulum Membrane
LysoPA(15:0/0:0): Mitochondrial Outer Membrane => Endoplasmic Reticulum Membrane
LysoPA(16:1(9Z)/0:0): Mitochondrial Outer Membrane => Endoplasmic Reticulum Membrane
LysoPA(18:0/0:0): Mitochondrial Outer Membrane => Endoplasmic Reticulum Membrane
LysoPA(18:1(11Z)/0:0): Mitochondrial Outer Membrane => Endoplasmic Reticulum Membrane
LysoPA(18:1(9Z)/0:0): Mitochondrial Outer Membrane => Endoplasmic Reticulum Membrane
LysoPA(18:2(9Z,12Z)/0:0): Mitochondrial Outer Membrane => Endoplasmic Reticulum Membrane
LysoPA(18:3(6Z,9Z,12Z)/0:0): Mitochondrial Outer Membrane => Endoplasmic Reticulum Membrane
LysoPA(18:3(9Z,12Z,15Z)/0:0): Mitochondrial Outer Membrane => Endoplasmic Reticulum Membrane
LysoPA(18:4(6Z,9Z,12Z,15Z)/0:0): Mitochondrial Outer Membrane => Endoplasmic Reticulum Membrane
LysoPA(20:0/0:0): Mitochondrial Outer Membrane => Endoplasmic Reticulum Membrane
LysoPA(20:1(11Z)/0:0): Mitochondrial Outer Membrane => Endoplasmic Reticulum Membrane
LysoPA(20:2(11Z,14Z)/0:0): Mitochondrial Outer Membrane => Endoplasmic Reticulum Membrane
LysoPA(20:3(5Z,8Z,11Z)/0:0): Mitochondrial Outer Membrane => Endoplasmic Reticulum Membrane
LysoPA(20:3(8Z,11Z,14Z)/0:0): Mitochondrial Outer Membrane => Endoplasmic Reticulum Membrane
LysoPA(20:4(5Z,8Z,11Z,14Z)/0:0): Mitochondrial Outer Membrane => Endoplasmic Reticulum Membrane
LysoPA(20:4(8Z,11Z,14Z,17Z)/0:0): Mitochondrial Outer Membrane => Endoplasmic Reticulum Membrane
LysoPA(20:5(5Z,8Z,11Z,14Z,17Z)/0:0): Mitochondrial Outer Membrane => Endoplasmic Reticulum Membrane
LysoPA(22:0/0:0): Mitochondrial Outer Membrane => Endoplasmic Reticulum Membrane
LysoPA(22:1(13Z)/0:0): Mitochondrial Outer Membrane => Endoplasmic Reticulum Membrane
LysoPA(22:2(13Z,16Z)/0:0): Mitochondrial Outer Membrane => Endoplasmic Reticulum Membrane
LysoPA(22:4(7Z,10Z,13Z,16Z)/0:0): Mitochondrial Outer Membrane => Endoplasmic Reticulum Membrane
LysoPA(22:5(4Z,7Z,10Z,13Z,16Z)/0:0): Mitochondrial Outer Membrane => Endoplasmic Reticulum Membrane
LysoPA(22:5(7Z,10Z,13Z,16Z,19Z)/0:0): Mitochondrial Outer Membrane => Endoplasmic Reticulum Membrane
LysoPA(22:6(4Z,7Z,10Z,13Z,16Z,19Z)/0:0): Mitochondrial Outer Membrane => Endoplasmic Reticulum Membrane
LysoPA(24:0/0:0): Mitochondrial Outer Membrane => Endoplasmic Reticulum Membrane
LysoPA(24:1(15Z)/0:0): Mitochondrial Outer Membrane => Endoplasmic Reticulum Membrane
PA(16:0/16:0): Mitochondrial Outer Membrane => Mitochondrial Inner Membrane
PA(16:0/16:1(9Z)): Mitochondrial Outer Membrane => Mitochondrial Inner Membrane
PA(16:0/18:0): Mitochondrial Outer Membrane => Mitochondrial Inner Membrane
PA(16:0/18:1(11Z)): Mitochondrial Outer Membrane => Mitochondrial Inner Membrane
PA(16:0/18:1(9Z)): Mitochondrial Outer Membrane => Mitochondrial Inner Membrane
PA(16:0/18:2(9Z,12Z)): Mitochondrial Outer Membrane => Mitochondrial Inner Membrane
PA(16:0/20:4(5Z,8Z,11Z,14Z)): Mitochondrial Outer Membrane => Mitochondrial Inner Membrane
PA(16:0/22:5(4Z,7Z,10Z,13Z,16Z)): Mitochondrial Outer Membrane => Mitochondrial Inner Membrane
PA(16:0/22:5(7Z,10Z,13Z,16Z,19Z)): Mitochondrial Outer Membrane => Mitochondrial Inner Membrane
PA(16:0/22:6(4Z,7Z,10Z,13Z,16Z,19Z)): Mitochondrial Outer Membrane => Mitochondrial Inner Membrane
PA(16:1(9Z)/16:0): Mitochondrial Outer Membrane => Mitochondrial Inner Membrane
PA(16:1(9Z)/16:1(9Z)): Mitochondrial Outer Membrane => Mitochondrial Inner Membrane
PA(16:1(9Z)/18:0): Mitochondrial Outer Membrane => Mitochondrial Inner Membrane
PA(16:1(9Z)/18:1(11Z)): Mitochondrial Outer Membrane => Mitochondrial Inner Membrane
PA(16:1(9Z)/18:1(9Z)): Mitochondrial Outer Membrane => Mitochondrial Inner Membrane
PA(16:1(9Z)/18:2(9Z,12Z)): Mitochondrial Outer Membrane => Mitochondrial Inner Membrane
PA(16:1(9Z)/20:4(5Z,8Z,11Z,14Z)): Mitochondrial Outer Membrane => Mitochondrial Inner Membrane
PA(16:1(9Z)/22:5(4Z,7Z,10Z,13Z,16Z)): Mitochondrial Outer Membrane => Mitochondrial Inner Membrane
PA(16:1(9Z)/22:5(7Z,10Z,13Z,16Z,19Z)): Mitochondrial Outer Membrane => Mitochondrial Inner Membrane
PA(16:1(9Z)/22:6(4Z,7Z,10Z,13Z,16Z,19Z)): Mitochondrial Outer Membrane => Mitochondrial Inner Membrane
PA(18:0/16:0): Mitochondrial Outer Membrane => Mitochondrial Inner Membrane
PA(18:0/16:1(9Z)): Mitochondrial Outer Membrane => Mitochondrial Inner Membrane
PA(18:0/18:0): Mitochondrial Outer Membrane => Mitochondrial Inner Membrane
PA(18:0/18:1(11Z)): Mitochondrial Outer Membrane => Mitochondrial Inner Membrane
PA(18:0/18:1(9Z)): Mitochondrial Outer Membrane => Mitochondrial Inner Membrane
PA(18:0/18:2(9Z,12Z)): Mitochondrial Outer Membrane => Mitochondrial Inner Membrane
PA(18:0/20:4(5Z,8Z,11Z,14Z)): Mitochondrial Outer Membrane => Mitochondrial Inner Membrane
PA(18:0/22:5(4Z,7Z,10Z,13Z,16Z)): Mitochondrial Outer Membrane => Mitochondrial Inner Membrane
PE(16:0/16:0): Mitochondrial Inner Membrane => Mitochondrial membrane
PE(16:0/16:0): Endoplasmic Reticulum Membrane => Mitochondrial membrane
PC(16:0/16:0): Endoplasmic Reticulum Membrane <=> Mitochondrial membrane
PA(18:0/22:5(7Z,10Z,13Z,16Z,19Z)): Mitochondrial Outer Membrane => Mitochondrial Inner Membrane
PA(18:0/22:6(4Z,7Z,10Z,13Z,16Z,19Z)): Mitochondrial Outer Membrane => Mitochondrial Inner Membrane
PA(18:1(11Z)/16:0): Mitochondrial Outer Membrane => Mitochondrial Inner Membrane
PA(18:1(11Z)/16:1(9Z)): Mitochondrial Outer Membrane => Mitochondrial Inner Membrane
PS(16:0/16:0): Endoplasmic Reticulum Membrane => Mitochondrial Inner Membrane